MIR6837 (Homo sapiens): relations recorded in Comparative Toxicogenomics Database

MIR6837 is affected by sodium arsenite [PMID 34032870].